MNXR110215: limonene 1,2-monooxygenase

Reaction: NADH + (4R)-limonene + H(+) + O2 = (4R)-limonene 1,2-epoxide + NAD(+) + H2O
Mass and charge balanced.
Compounds:
- NADH (MNXM10; chebi:57945), C21H27N7O14P2, charge -2, SMILES NC(=O)C1=CN([C@@H]2O[C@H](COP(=O)([O-])OP(=O)([O-])OC[C@H]3O[C@@H](N4C=NC5=C4N=CN=C5N)[C@H](O)[C@@H]3O)[C@@H](O)[C@H]2O)C=CC1
- (4R)-limonene (MNXM1372147; chebi:15382), C10H16, charge 0, SMILES C=C(C)[C@H]1CC=C(C)CC1
- H(+) (MNXM1; mnx:PROTON), H, charge 1, SMILES [H+]
- O2 (MNXM735438; chebi:15379), O2, charge 0, SMILES O=O
- (4R)-limonene 1,2-epoxide (MNXM726913; chebi:35672), C10H16O, charge 0, SMILES C=C(C)[C@@H]1CCC2(C)OC2C1
- NAD(+) (MNXM8; chebi:57540), C21H26N7O14P2, charge -1, SMILES NC(=O)C1=CC=C[N+]([C@@H]2O[C@H](COP(=O)([O-])OP(=O)([O-])OC[C@H]3O[C@@H](N4C=NC5=C4N=CN=C5N)[C@H](O)[C@@H]3O)[C@@H](O)[C@H]2O)=C1
- H2O (WATER; mnx:WATER), H2O, charge 0, SMILES [H]O[H]
EC numbers: 1.14.13.107 (limonene 1,2-monooxygenase)

The same reaction in each source database:
- KEGG R06398 (limonene 1,2-monooxygenase): (R)-Limonene + NADH + Oxygen + H+ <=> Limonene-1,2-epoxide + NAD+ + H2O
- ModelSEED rxn04264 (limonene 1,2-monooxygenase; (+)-limonene,NADH:oxygen oxidoreductase; R06398): NADH + O2 + H+ + (+)-Limonene = H2O + NAD + Limonene oxide
